Elongator holoenzyme complex
Organism: Saccharomyces cerevisiae S288C
Complex Portal accession: CPX-779
Also called: elongator complex; RNA polymerase II elongator complex
Assembly: Heterododecamer

N-acetyltransferase which acts to form modified wobble uridines in tRNA, such as 5-methoxycarbonylmethyl-uridine (mcm5U), 5-methoxycarbonylmethyl-2-thio-uridine (mcm5s2U), and 5-carbamoylmethyl-uridine (ncm5U). These sites influence the recognition rate and affinity between incoming tRNAs and codons in the A site of the translating ribosome, stablizing transient pausing events thus supporting proper domain folding of the nascent polypeptide chains during the elongation phase of the ribosome‐mediated translation process.

Properties: Composed of two weakly associated subcomplexes - ELP1-ELP2-ELP3 and ELP4-ELP5-ELP6. Two copies of the ELP1, ELP2, and ELP3 subunits form a two-lobed scaffold, which binds the ELP4-5-6 heterohexameric, ring-like structure asymmetrically.

Gene Ontology: N-acetyltransferase activity (GO:0008080); tRNA binding (GO:0000049); Elongator holoenzyme complex (GO:0033588); regulation of translation (GO:0006417); tRNA wobble uridine modification (GO:0002098)

Components:
IKI1 (Elongator complex protein 5, UniProt P38874), 2 copies
ELP2 (Elongator complex protein 2, UniProt P42935), 2 copies
ELP4 (Elongator complex protein 4, UniProt Q02884), 2 copies
ELP3 (Elongator complex protein 3, UniProt Q02908), 2 copies
ELP6 (Elongator complex protein 6, UniProt Q04868), 2 copies
IKI3 (Elongator complex protein 1, UniProt Q06706), 2 copies

EC: 2.3.1.311
Rhea reactions: RHEA:61020
PDB structures: 4a8j, 8ASV, 6QK7
EMDB maps: EMD-15622, EMD-4571
Evidence: physical interaction evidence used in manual assertion (ECO:0000353); intact:EBI-1254570
References: PMID 17320508, PMID 27974378, PMID 18332122, PMID 31309145, PMID 36617428